Estradiol
Salmo salar, Comparative Toxicogenomics Database, MeSH D004958

Estradiol binds to protein:
- ESR1 (PMID 11944962)

Estradiol results in increased expression of mRNA:
- ZRP (PMID 12408642)

Estradiol results in increased expression of protein:
- ZRP (PMID 12408642)

Interactions in context:
- Estradiol promotes the reaction [ESR1 protein binds to ESR1 protein] (PMID 15891078)
- Estradiol promotes the reaction [ESR1 protein binds to ESR2 protein] (PMID 15891078)
- Estradiol promotes the reaction [ESR2 protein binds to ESR2 protein] (PMID 15891078)
